sulfolithocholylglycine
Homo sapiens, Comparative Toxicogenomics Database, MeSH C018154

Interactions in context:
- SLC10A1 protein results in increased uptake of sulfolithocholylglycine (PMID 29024779)
